EC 3.4.21.123: kumamolysin

Reaction catalysed:
- The enzyme preferentially hydrolyzes peptides having an Ala or Pro residue at P2 position and prefers such charged amino acid residues as Glu or Arg at the P2' position. In the oxidized insulin B chain, kumamolysin preferentially cleaves between Leu(15) and Tyr(16)
Other names: kumamolisin
Comments:
- This bacterial pepstatin-insensitive carboxyl proteinase has been isolated and characterized from Bacillus sp. MN-32 and from several Burkholderia spp.
- Kumamolysin from Bacillus sp. MN-32 exhibits a Ser(278)/Glu(78)/Asp(82) catalytic triad.
- The enzyme is a type example of peptidase family S53 in the MEROPS Peptidase Database.
Class: Hydrolases (EC 3.-.-.-) > Acting on peptide bonds (peptidases) (EC 3.4.-.-) > Serine endopeptidases (EC 3.4.21.-)
Cofactors recorded on its proteins: Ca(2+) (1)

Swiss-Prot proteins (1 in 1 organisms):
- Bacillus sp. (strain MN-32): kscP (Q8RR56)
